Curated chemical-gene interactions, Comparative Toxicogenomics Database
Organism: Mus musculus

The compound results in decreased expression of mRNA:
- Acaca, Acly, Acox1, Dgat2, Fabp2, Fasn, Ffar3, Gk, Gpam, Mlxipl, Pklr, Pparg, Scd1, Slc27a2, Srebf1 (PMID 29137890)
- Drd2, Tph2 (PMID 30251769)

The compound results in increased expression of mRNA:
- Hmgcr, Hmgcs1, Icam1, Il6, Scarb1, Tnf, Vcam1 (PMID 34426332)
- Lpl (PMID 29137890)

The compound results in increased expression of protein:
- Ifng, Il1b, Il6, Tnf (PMID 34426332)

The compound results in decreased expression of protein:
- Ache (PMID 30251769)

Interactions in context:
- the compound affects the reaction [[APOE protein affects the susceptibility to Dietary Fats] which affects the expression of CD36 protein] (PMID 34426332)
- the compound affects the reaction [[APOE protein affects the susceptibility to Dietary Fats] which affects the expression of HMGCR mRNA] (PMID 34426332)
- the compound affects the reaction [[APOE protein affects the susceptibility to Dietary Fats] which affects the expression of HMGCS1 mRNA] (PMID 34426332)
- the compound affects the reaction [[APOE protein affects the susceptibility to Dietary Fats] which affects the expression of ICAM1 mRNA] (PMID 34426332)
- the compound affects the reaction [[APOE protein affects the susceptibility to Dietary Fats] which affects the expression of ICAM1 protein] (PMID 34426332)
- the compound affects the reaction [[APOE protein affects the susceptibility to Dietary Fats] which affects the expression of IFNG mRNA] (PMID 34426332)
- the compound affects the reaction [[APOE protein affects the susceptibility to Dietary Fats] which affects the expression of IFNG protein] (PMID 34426332)
- the compound affects the reaction [[APOE protein affects the susceptibility to Dietary Fats] which affects the expression of IL10 mRNA] (PMID 34426332)
- the compound affects the reaction [[APOE protein affects the susceptibility to Dietary Fats] which affects the expression of IL1A mRNA] (PMID 34426332)
- the compound affects the reaction [[APOE protein affects the susceptibility to Dietary Fats] which affects the expression of IL1A protein] (PMID 34426332)
- the compound affects the reaction [[APOE protein affects the susceptibility to Dietary Fats] which affects the expression of IL1B mRNA] (PMID 34426332)
- the compound affects the reaction [[APOE protein affects the susceptibility to Dietary Fats] which affects the expression of IL1B protein] (PMID 34426332)
- the compound affects the reaction [[APOE protein affects the susceptibility to Dietary Fats] which affects the expression of IL6 mRNA] (PMID 34426332)
- the compound affects the reaction [[APOE protein affects the susceptibility to Dietary Fats] which affects the expression of LDLR mRNA] (PMID 34426332)
- the compound affects the reaction [[APOE protein affects the susceptibility to Dietary Fats] which affects the expression of SCARB1 mRNA] (PMID 34426332)
- the compound affects the reaction [[APOE protein affects the susceptibility to Dietary Fats] which affects the expression of TNF mRNA] (PMID 34426332)
- the compound affects the reaction [[APOE protein affects the susceptibility to Dietary Fats] which affects the expression of TNF protein] (PMID 34426332)
- the compound affects the reaction [[APOE protein affects the susceptibility to Dietary Fats] which affects the expression of VCAM1 mRNA] (PMID 34426332)
- the compound affects the reaction [[APOE protein affects the susceptibility to Dietary Fats] which affects the expression of VCAM1 protein] (PMID 34426332)
- the compound promotes the reaction [Dietary Fats results in increased expression of HMGCS1 mRNA] (PMID 34426332)
- the compound promotes the reaction [Dietary Fats results in increased expression of ICAM1 mRNA] (PMID 34426332)
- the compound promotes the reaction [Dietary Fats results in increased expression of IL1B mRNA] (PMID 34426332)
- the compound promotes the reaction [Dietary Fats results in increased expression of IL1B protein] (PMID 34426332)
- the compound promotes the reaction [Dietary Fats results in increased expression of IL6 protein] (PMID 34426332)
- the compound promotes the reaction [Dietary Fats results in increased expression of SCARB1 mRNA] (PMID 34426332)
- [Dietary Fats co-treated with the compound] results in increased expression of TNF protein (PMID 34426332)
- the compound promotes the reaction [Dietary Fats results in increased expression of TNF mRNA] (PMID 34426332)
- the compound promotes the reaction [Dietary Fats results in increased expression of VCAM1 mRNA] (PMID 34426332)

Effects on cell and tissue processes:
- the compound results in decreased asparagine biosynthetic process, in Gastrointestinal Tract (PMID 29137890)
- the compound results in increased bile acid biosynthetic process, in Gastrointestinal Tract (PMID 29137890)
- the compound affects the reaction [[[APOE protein affects the susceptibility to Dietary Fats] which affects cholesterol metabolic process] which affects the abundance of Cholesterol], in Serum (PMID 34426332)
- the compound affects the reaction [[[APOE protein affects the susceptibility to Dietary Fats] which affects cholesterol metabolic process] which affects the abundance of Cholesterol, HDL], in Serum (PMID 34426332)
- the compound affects the reaction [[[APOE protein affects the susceptibility to Dietary Fats] which affects cholesterol metabolic process] which affects the abundance of Cholesterol, LDL], in Serum (PMID 34426332)
- the compound affects the reaction [[Dietary Fats affects cholesterol metabolic process] which results in increased abundance of Cholesterol, LDL], in Serum (PMID 34426332)
- the compound promotes the reaction [[Dietary Fats affects cholesterol metabolic process] which results in increased abundance of Cholesterol], in Serum (PMID 34426332)
- the compound promotes the reaction [[Dietary Fats affects cholesterol metabolic process] which results in increased abundance of Cholesterol], in Liver (PMID 34426332)
- the compound results in increased choline biosynthetic process, in Gastrointestinal Tract (PMID 29137890)
- the compound affects detection of symbiotic bacterium, in Gastrointestinal Tract (PMID 29137890)
- the compound results in increased ethanolamine biosynthetic process, in Gastrointestinal Tract (PMID 29137890)
- the compound results in decreased galactose biosynthetic process, in Gastrointestinal Tract (PMID 29137890)
- the compound results in decreased glycerol biosynthetic process, in Gastrointestinal Tract (PMID 29137890)
- the compound results in decreased lactate biosynthetic process, in Gastrointestinal Tract (PMID 29137890)
- the compound affects the reaction [[APOE protein affects the susceptibility to Dietary Fats] which affects lipid droplet formation], in Aorta, Thoracic (PMID 34426332)
- the compound promotes the reaction [Dietary Fats results in increased lipid droplet formation], in Liver (PMID 34426332)
- the compound results in increased lipid droplet formation, in Liver (PMID 34426332)
- the compound affects the reaction [[APOE protein affects the susceptibility to Dietary Fats] which affects macrophage migration], in Aorta, Thoracic (PMID 34426332)
- the compound results in increased negative regulation of neurotransmitter secretion, in Serum (PMID 30251769)
- the compound results in increased negative regulation of neurotransmitter secretion, in Colon (PMID 30251769)
- [the compound results in increased negative regulation of neurotransmitter secretion] which results in decreased secretion of Dopamine, in Colon (PMID 30251769)
- [the compound results in increased negative regulation of neurotransmitter secretion] which results in decreased secretion of Serotonin, in Serum (PMID 30251769)
- [the compound results in increased negative regulation of neurotransmitter secretion] which results in decreased secretion of Serotonin, in Colon (PMID 30251769)
- the compound results in increased nicotinate biosynthetic process, in Gastrointestinal Tract (PMID 29137890)
- the compound results in increased propionate biosynthetic process, in Gastrointestinal Tract (PMID 29137890)
- the compound results in increased taurine biosynthetic process, in Gastrointestinal Tract (PMID 29137890)
- the compound results in decreased trehalose biosynthetic process, in Gastrointestinal Tract (PMID 29137890)
- the compound results in decreased triglyceride biosynthetic process, in Liver (PMID 29137890)
- the compound affects the reaction [[[APOE protein affects the susceptibility to Dietary Fats] which affects triglyceride metabolic process] which affects the abundance of Triglycerides], in Serum (PMID 34426332)
- the compound affects triglyceride metabolic process, in Serum (PMID 34426332)
- [the compound affects triglyceride metabolic process] which results in increased abundance of Triglycerides, in Serum (PMID 34426332)
- the compound promotes the reaction [[Dietary Fats affects triglyceride metabolic process] which results in increased abundance of Triglycerides], in Serum (PMID 34426332)
- the compound promotes the reaction [[Dietary Fats affects triglyceride metabolic process] which results in increased abundance of Triglycerides], in Liver (PMID 34426332)

Compound: propamocarb (MeSH C033205)
